CHRNB2: pathway-derived functional interactions
Reactome functional interaction network. Organism: Homo sapiens.

- CHRNB2 is acted on by [expression control] REST.
- CHRNB2 is functionally linked, without direction, to [same complex] CHRNA3, CHRNA4, CHRNA5, CHRNA7.